RHEA:63180: NADPH + 2 O2 = 2 superoxide + NADP(+) + H(+)

Left side:
- NADPH [NADPH(4−)]: CHEBI:57783; formula C21H26N7O17P3, charge -4; SMILES NC(=O)C1=CN([C@@H]2O[C@H](COP(=O)([O-])OP(=O)([O-])OC[C@H]3O[C@@H](n4cnc5c(N)ncnc54)[C@H](OP(=O)([O-])[O-])[C@@H]3O)[C@@H](O)[C@H]2O)C=CC1
- 2 x O2 [dioxygen]: CHEBI:15379; formula O2, charge 0; SMILES O=O
Right side:
- 2 x superoxide: CHEBI:18421; formula O2, charge -1; SMILES [O][O-]
- NADP(+) [NADP(3−)]: CHEBI:58349; formula C21H25N7O17P3, charge -3; SMILES NC(=O)c1ccc[n+]([C@@H]2O[C@H](COP(=O)([O-])OP(=O)([O-])OC[C@H]3O[C@@H](n4cnc5c(N)ncnc54)[C@H](OP(=O)([O-])[O-])[C@@H]3O)[C@@H](O)[C@H]2O)c1
- H(+) [hydron]: CHEBI:15378; formula H, charge 1; SMILES [H+]
Reaction SMILES (left to right): NC(=O)C1=CN([C@@H]2O[C@H](COP(=O)([O-])OP(=O)([O-])OC[C@H]3O[C@@H](N4C=NC5=C4N=CN=C5N)[C@H](OP(=O)([O-])[O-])[C@@H]3O)[C@@H](O)[C@H]2O)C=CC1.O=O.O=O>>[O][O-].[O][O-].NC(=O)C1=CC=C[N+]([C@@H]2O[C@H](COP(=O)([O-])OP(=O)([O-])OC[C@H]3O[C@@H](N4C=NC5=C4N=CN=C5N)[C@H](OP(=O)([O-])[O-])[C@@H]3O)[C@@H](O)[C@H]2O)=C1.[H+]
Status: approved, chemically balanced.
Gene Ontology function: GO:0106292 superoxide-generating NADPH oxidase activity
Cross-references: Reactome R-HSA-5218841.3; Reactome R-HSA-5668629.6; Reactome R-HSA-5668718.4; Reactome R-HSA-5668731.3; Reactome R-HSA-6789092.2; Reactome R-HSA-9673797.2; Reactome R-HSA-1222376.2; Reactome R-HSA-1236967.2; Reactome R-HSA-1497810.4; Reactome R-HSA-6807557.2

Enzymes curated in Swiss-Prot (18 proteins, 8 organisms):
- Homo sapiens (Human): CYBB, NADPH oxidase 2 (P04839; experimental; PMID:15338276, PMID:36241643, PMID:36413210, PMID:38355798); NOX5, NADPH oxidase 5 (Q96PH1; experimental; PMID:12686516); NOX3, NADPH oxidase 3 (Q9HBY0; experimental; PMID:15181005, PMID:15824103); NOX4, NADPH oxidase 4 (Q9NPH5; experimental; PMID:10869423, PMID:11032835, PMID:15155719, PMID:15572675, PMID:15927447, PMID:16019190, PMID:16179589, PMID:16230378, PMID:16324151, PMID:25062272); NOX1, NADPH oxidase 1 (Q9Y5S8; experimental; PMID:14617635, PMID:16329988, PMID:16636067, PMID:19755710)
- Mus musculus (Mouse): Cybb, NADPH oxidase 2 (Q61093; by similarity); Nox3, NADPH oxidase 3 (Q672J9; experimental; PMID:15326186, PMID:17140397); Nox1, NADPH oxidase 1 (Q8CIZ9; experimental; PMID:16724959); Nox4, NADPH oxidase 4 (Q9JHI8; experimental; PMID:10869423, PMID:11098048, PMID:15638999)
- Rattus norvegicus (Rat): Nox3, NADPH oxidase 3 (Q672K1; by similarity); Nox4, NADPH oxidase 4 (Q924V1; experimental; PMID:15322091, PMID:16135519); Nox1, NADPH oxidase 1 (Q9WV87; experimental; PMID:10485709, PMID:25228390)
- Bison bison (American bison) (Bos bison): CYBB, NADPH oxidase 2 (Q95L74; by similarity)
- Bos taurus (Bovine): CYBB, NADPH oxidase 2 (O46522; by similarity)
- Pongo abelii (Sumatran orangutan) (Pongo pygmaeus abelii): NOX4, NADPH oxidase 4 (Q5R5C5; by similarity)
- Sus scrofa (Pig): CYBB, NADPH oxidase 2 (P52649; by similarity)
- Verticillium dahliae (strain VdLs.17 / ATCC MYA-4575 / FGSC 10137) (Verticillium wilt): NOXA, Superoxide-generating NADPH oxidase heavy chain subunit A (G2X9I0; by similarity); NOXB, Superoxide-generating NADPH oxidase heavy chain subunit B (G2XIE8; by similarity)

Literature: PMID:10485709, PMID:1995628, PMID:8187280
